Caption: The mode of action of green tea extract against breast cancer: By inhibiting the MAPK and AKT pathways and inducing cell cycle arrest at the G1/M and G2/M checkpoints, green tea polyphenols (GTPs), particularly EGCG, prevent breast cancer. They demonstrate their potential in the prophylaxis and management of breast cancer by activating the pro-apoptotic proteins Bak and Bax, which results in caspase activation and mitochondrial permeabilization (AKT= Protein Kinase B, MAPK = Mitogen-Activated Protein Kinase, Epigallocatechin gallate = EGCG, CDK= Cyclin-dependent kinase, ↑ = increase, ↓ = decrease). Credit: bioRender
Paper: Clinically proven natural products against breast cancer, with mechanistic insights. MD. MAHMUDUL HASAN, et al. Oncol Res. 2025;33(7). PMC12215606, F10
Pathway figure: Clinically proven natural products against breast cancer, with mechanistic insights
